Organism: Saccharomyces cerevisiae S288C
General function: transcription, DNA-templated
Specific function: May function as a transcription factor downstream of MPK1 that is subject to activation by the MPK1 mitogen-activated protein kinase pathway. Binds to the DNA sequence 5'-CTA[TA](4)TAG-3'. At least some RML1 target genes are involved in cell wall biosynthesis.

Pathways:
Stress-activated signalling pathways: cell wall stress test 1 (PW007861)

Gene Ontology:
Function: signal transduction; transcription, DNA-templated; positive regulation of transcription from RNA polymerase II promoter in response to stress; transcription factor activity, RNA polymerase II core promoter proximal region sequence-specific binding; DNA binding, bending; sequence-specific DNA binding; mitogen-activated protein kinase binding; nucleus; positive regulation of transcription from RNA polymerase II promoter

Protein: Transcription factor RLM1 (RLM1, YPL089C, UniProt Q12224)